MNXR186683: reaction in the MetaNetX namespace

Reaction: H(+) (MNXM1) + (15R)-hydroxy-(5Z,8Z,11Z,13E)-eicosatetraenoate (MNXM734295) + O2 (MNXM735438) = 15-epi-lipoxin B4 (MNXM734307)
Mass and charge balanced.
Compounds:
- H(+) (MNXM1; mnx:PROTON), H, charge 1, SMILES [H+]
- (15R)-hydroxy-(5Z,8Z,11Z,13E)-eicosatetraenoate (MNXM734295; chebi:78837), C20H31O3, charge -1, SMILES CCCCC[C@@H](O)/C=C/C=C\C/C=C\C/C=C\CCCC(=O)[O-]
- O2 (MNXM735438; chebi:15379), O2, charge 0, SMILES O=O
- 15-epi-lipoxin B4 (MNXM734307; chebi:63991), C20H32O5, charge 0, SMILES CCCCC[C@@H](O)[C@H](O)/C=C/C=C/C=C\C=C\[C@@H](O)CCCC(=O)O

The same reaction in each source database:
- ModelSEED rxn46092: O2 + (15R)-hydroxyeicosapentaenoate = 15 epi-lipoxin B4
